MNXR195466: Hydrogenase (menaquinone8: 2 protons)

Reaction: 2 PMF (MNXM01) [side 1] + H2 (MNXM1108018) [side 1] + MK-8 (MNXM1370053) [side 1] = 2 PMF (MNXM01) [side 2] + Menaquinol 8 (MNXM1368769) [side 1]
Mass and charge balanced. Transport between compartments.

The same reaction in each source database:
- BiGG HYD2 (Hydrogenase (menaquinone8: 2 protons)): Menaquinol 8 [cytosol] + 2 H+ [extracellular] = 2 H+ [cytosol] + Hydrogen [cytosol] + Menaquinone 8 [cytosol]
- BiGG HYD2pp (Hydrogenase (menaquinone8: 2 protons) (periplasm)): Menaquinol 8 [cytosol] + 2 H+ [periplasm] = 2 H+ [cytosol] + Hydrogen [cytosol] + Menaquinone 8 [cytosol]
